MRPL4: pathway-derived functional interactions
Reactome functional interaction network. Organism: Homo sapiens.

MRPL4 is acted on by [catalysis, same complex, shared input] AURKAIP1, CHCHD1, DAP3, ERAL1, KGD4, MRPS10, MRPS11, MRPS12, MRPS14, MRPS15, MRPS16, MRPS17, MRPS18A, MRPS18B, MRPS18C, MRPS2, MRPS21, MRPS22, MRPS23, MRPS24, MRPS25, MRPS26, MRPS27, MRPS28, MRPS30, MRPS31, MRPS33, MRPS34, MRPS35, MRPS5, MRPS6, MRPS7, MRPS9, PTCD3.
MRPL4 is acted on by [catalysis, shared input] MTIF2, MTIF3.
MRPL4 is functionally linked, without direction, to [same complex, shared input] GFM1, GFM2, MRPL58, MRRF, MTRF1L, TUFM.
MRPL4 is functionally linked, without direction, to [same complex] GADD45GIP1, MRPL1, MRPL10, MRPL11, MRPL12, MRPL13, MRPL14, MRPL15, MRPL16, MRPL17, MRPL18, MRPL19, MRPL2, MRPL20, MRPL21, MRPL22, MRPL23, MRPL24, MRPL27, MRPL28, MRPL3, MRPL30, MRPL32, MRPL33, MRPL34, MRPL35, MRPL36, MRPL37, MRPL38, MRPL39, MRPL40, MRPL41, MRPL42, MRPL43, MRPL44, MRPL45, MRPL46, MRPL47, MRPL48, MRPL49, MRPL50, MRPL51, MRPL52, MRPL53, MRPL54, MRPL55, MRPL57, MRPL9, OXA1L.